MNXR144104: RXN-9035.c.metaexp.CPD-12575_CPD-9486

Reaction: UDP (MNXM1102128) + 2 H(+) (MNXM1) + medicagenate-23-O-beta-D-glucoside (MNXM61274) = UDP-alpha-D-glucose (MNXM1364019) + Medicagenic acid (MNXM732123)
Mass and charge balanced.
Compounds:
- UDP (MNXM1102128; chebi:58223), C9H11N2O12P2, charge -3, SMILES O=C1C=CN([C@@H]2O[C@H](COP(=O)([O-])OP(=O)([O-])[O-])[C@@H](O)[C@H]2O)C(=O)N1
- H(+) (MNXM1; mnx:PROTON), H, charge 1, SMILES [H+]
- medicagenate-23-O-beta-D-glucoside (MNXM61274; metacycM:CPD-9486), C36H55O11, charge -1, SMILES CC1(C)CC[C@]2(C(=O)[O-])CC[C@]3(C)C(=CC[C@@H]4[C@@]5(C)C[C@H](O)[C@H](O)[C@@](C)(C(=O)O[C@@H]6O[C@H](CO)[C@@H](O)[C@H](O)[C@H]6O)[C@@H]5CC[C@]43C)[C@@H]2C1
- UDP-alpha-D-glucose (MNXM1364019; chebi:58885), C15H22N2O17P2, charge -2, SMILES O=C1C=CN([C@@H]2O[C@H](COP(=O)([O-])OP(=O)([O-])O[C@H]3O[C@H](CO)[C@@H](O)[C@H](O)[C@H]3O)[C@@H](O)[C@H]2O)C(=O)N1
- Medicagenic acid (MNXM732123; chebi:167977), C30H46O6, charge 0, SMILES CC1(C)CC[C@]2(C(=O)O)CC[C@]3(C)C(=CC[C@@H]4[C@@]5(C)C[C@H](O)[C@H](O)[C@@](C)(C(=O)O)[C@@H]5CC[C@]43C)[C@@H]2C1
EC numbers: 2.4.1; 2.4.1.-

The same reaction in each source database:
- MetaCyc RXN-9035: UDP-alpha-D-glucose + medicagenate => medicagenate-23-O-beta-D-glucoside + UDP
- ModelSEED rxn37395 (RXN-9035.c.metaexp.CPD-12575_CPD-9486): UDP-glucose + H+ + 2-beta,3-beta-Dihydroxyolean-12-ene-23,28-dioic acid = UDP + 23-Glc-medicagenic acid
